# Glucosyl ceramide (d20:1(4E))

SwissLipids class SLM:000399779.
Abbreviation: GlcCer(d20:1(4E))
Synonyms: N-acyl-1-O-beta-D-glucosyl-eicosasphing-4-enine
Parent class: Hexosyl ceramide
Formula: C27H50NO8R
SMILES: CCCCCCCCCCCCCCC\C=C\[C@@H](O)[C@H](CO[C@@H]1O[C@H](CO)[C@@H](O)[C@H](O)[C@H]1O)NC([*])=O
ChEBI: CHEBI:82988
Lipid structures in the class: 85